References for The Helical Macromolecule Nanopore (HmmNP) Family (TC 1.D.66)
============================================================

Lang, C., W. Li, Z. Dong, X. Zhang, F. Yang, B. Yang, X. Deng, C. Zhang, J. Xu, and J. Liu. (2016). Biomimetic Transmembrane Channels with High Stability and Transporting Efficiency from Helically Folded Macromolecules. Angew Chem Int Ed Engl. [Epub: Ahead of Print]